A biochemical reaction

Equation
Liquiritigenin + [Reduced NADPH---hemoprotein reductase] + Oxygen <=> Butin + [Oxidized NADPH---hemoprotein reductase] + H2O

Compounds
- H2O (C00001, H2O)
- Oxygen (C00007, O2)
- [Reduced NADPH---hemoprotein reductase] (C03024)
- [Oxidized NADPH---hemoprotein reductase] (C03161)
- Butin (C09614, C15H12O5)
- Liquiritigenin (C09762, C15H12O4)

Substrate-product pairs
- Butin / Liquiritigenin (RC00046)

Pathways
- Flavonoid biosynthesis (map00941)

Name of this reaction: liquiritigenin,[reduced NADPH---hemoprotein reductase]:oxygen oxidoreductase (3'-hydroxylating)
KEGG reaction R08002

Enzymes
- flavonoid 3'-monooxygenase (EC 1.14.14.82)

Orthologs
- flavonoid 3'-monooxygenase (CYP75B1, K05280): Arabidopsis TT7
